Candidate Homo sapiens genes, from OCR of the figure and alias matching: STAT3, TAB2, TAB1, REL

Caption: Inflammation contributes to leptin resistance in the brain at the hypothalamic arcuate nucleus, and as a result, alters food intake and energy expenditure leading to obesity. Adipocytes and central nervous system (CNS) cells interact via several secreted factors. In obesity, the adipose tissue is characterized by hypertrophy and increased infiltration of macrophages and other immune cells. The metabolic consequences of adipose tissue dysfunction are an increased synthesis of proinflammatory cytokines and adipokines, such as leptin, which impair adipocyte function. This adipose tissue dysfunction leading to chronic inflammation, not only at the local level but also at the brain level. Moreover, inflammation produced by chronic infection and autoimmune diseases contribute to leptin resistance. Recruitment and activation of NF-KB signaling molecules by proinflammatory cytokines induce SOCS3 and protein tyrosine phosphatases-1B (PTP1B), which are involved in a negative feed-back loop to block LEPR signaling via the JAK/STAT pathway and promoting leptin resistance.
Paper: Role of Leptin in Inflammation and Vice Versa. Antonio Pérez-Pérez, et al. Int J Mol Sci. 2020 Aug;21(16):5887. PMC7460646, Figure 2
Pathway figure: Inflammation contributes to leptin resistance in the brain at the hypothalamic arcuate nucleus, and as a result, alters food intake and energy expenditure leading to obesity
